erg (ZFIN:ZDB-GENE-041212-40)
GO-CAM causal activity model. Organism: Danio rerio.

Annotated activities:
- erg acts causally upstream of or within hemangioblast cell differentiation [direct assay: PMID 19027849]
- erg acts causally upstream of or within angiogenesis [genetic interaction: PMID 18832752]